Organism: Homo sapiens
Assembly: Heterotetramer

Components:
IGLC7 (Immunoglobulin lambda constant 7, UniProt A0M8Q6), 2 copies
IGHA1 (Immunoglobulin heavy constant alpha 1, UniProt P01876), 2 copies

Reactome: R-HSA-1479277
Evidence: biological system reconstruction evidence based on inference from background scientific knowledge used in manual assertion (ECO:0005547)
References: PMID 20176268

Complex: IgA1 - Ig lambda 7 immunoglobulin complex, constant regions
Complex Portal accession: CPX-6961
Also called: IgA antibody complex

Membrane-bound or secreted glycoprotein produced by B lymphocytes. In the recognition phase of humoral immunity, the membrane-bound immunoglobulins serve as receptors which, upon binding of a specific antigen, trigger the clonal expansion and differentiation of B lymphocytes into immunoglobulin-secreting plasma cells. Secreted immunoglobulins (also known as antibodies) mediate the effector phase of humoral immunity, which results in the elimination of bound antigens. IgA is the major immunoglobulin class in body secretions such as saliva and breast milk and protects mucosal surfaces from toxins, virus and bacteria by direct neutralization or by prevention of binding to the mucosal surface. Predominantly a monomer in serum, secretory IgA, is a dimer (sometimes trimer and tetramer) associated with a J-chain (P01591) and another polypeptide chain, the secretory component polymeric Ig receptor, PIGR (P01833-PRO_0000014901).

Properties: Immunoglobulins consist of two heavy (H) and two light (L) chain subunits. All subunits both contain extracellular constant and variable domains; the variable domains are omitted from this entry as they are unique to each B cell. The antigen binding site is formed by three regions of sequence variability (the complementarity determining regions, or CDRs) of one heavy chain pairing with the three CDRs of its associated light chain. The variable domains are assembled by a process called V-(D)-J rearrangement and can then be subjected to somatic hypermutations which, after exposure to antigen and selection, allow affinity maturation for a particular antigen. Thus, each immunoglobulin has two antigen binding sites with remarkable affinity for a specific antigen. The CH3 domains of IgA have short tailpieces to which the J-chain binds via disulfide bonds whilst the secretory component is disulfide bonded to one of the CH2 domains of the dimer.

Gene Ontology: plasma membrane (GO:0005886); adaptive immune response (GO:0002250); antigen binding (GO:0003823); immunoglobulin receptor binding (GO:0034987); B cell receptor signaling pathway (GO:0050853); extracellular space (GO:0005615); IgA immunoglobulin complex (GO:0071745)